Zfp296: innate immunity interactions
Curated in InnateDB. Organism: Mus musculus.

- Zfp296 interacts with Irf8 (physical association; Zfp296 dna). chromatin immunoprecipitation array, macrophage, ascites, PMID 21731497